Curated chemical-gene interactions, Comparative Toxicogenomics Database
Organism: organism not stated

Interactions in context:
- [CYP2C9 affects the metabolism of Fluoxetine] which results in increased chemical synthesis of the compound (PMID 11304903)
- [CYP2D6 affects the metabolism of Fluoxetine] which results in increased chemical synthesis of the compound (PMID 11304903)

Compound: norfluoxetine (MeSH C036139)
